Target: VKORC1L1
Organism: Homo sapiens
Identifier: Q8N0U8
Protein name: Vitamin K epoxide reductase complex subunit 1-like protein 1

Regulation collected from pathway and interaction resources:
1. Binding partners, no direction known: PCYT1A [HINT, HuRI, IntAct; PMID 33961781, 32296183]; PCYT1B [HINT, HuRI; PMID 33961781]

Intercellular roles and location: intracellular, transmembrane